Proposed model
Inhibition of Prolyl Hydroxylase Protects against 1-Methyl-4-phenyl-1,2,3,6-tetrahydropyridine-induced Neurotoxicity. Donna W. Lee, et al. J Biol Chem. 2009 Oct 16;284(42):29065-29076. PMC2781452, F9

Proposed model. Manipulation of the HIF pathway is proposed to result in induction of gene products that are neuroprotective against MPTP toxicity. Under conditions of non-stress and substrate availability, PHD hydroxylates proline residues on HIFα transcription factors to be targeted for proteasomal degradation. Stabilized HIFα arise from the inhibition of PHD brought about by either pharmacological sequestration of PHD substrates by DHB or chelation of iron as co-factor by CQ. Consequently, induction of genes containing HIF-responsive elements result in elevated expression of proteins responsible for maintaining catecholamine biosynthesis (TH), mitochondrial and/or respiratory function (peroxisome proliferator-activated receptor-γ coactivator, PGC-1α; MnSOD, PDH), intracellular iron homeostasis and oxidative stress (HO-1 and ferroportin (FPT)), cellular functions that are compromised in Parkinson disease and recapitulated in MPTP models of DA neurotoxicity.
